# Pantoprazole Metabolism Pathway (SMP0000615, PW000591)

Organism: Homo sapiens
Category: Metabolite Pathway / Drug Metabolism

## Summary
Pantoprazole is a proton pump inhibitor (PPI) class drug that suppresses the final step in gastric acid production. In this pathway, pantoprazole is oxidized in the stomach to form the active metabolite of pantoprazole. This active metabolite then binds covalently to the potassium-transporting ATPase protein subunits, found at the secretory surface of the gastric parietal cell, preventing any stimulus. Because the drug binds covalently, its effects are dose-dependent and last much longer than similar drugs that bind to the protein non-covalently. This is because additional ATPase enzymes must be created to replace the ones covalently bound by pantoprazole. Pantoprazole is used to manage gastroesophageal reflux disease, to prevent stomach ulcers, and can be used to help treat the effects of a H. pylori infection.

## Proteins
Potassium-transporting ATPase alpha chain 1 (ATP4A, P20648); Potassium-transporting ATPase subunit beta (ATP4B, P51164)

## Metabolites
Active Metabolite of Pantoprazole; Hydrogen; Pantoprazole

## Reactions
1. Hydrogen + Pantoprazole => Active Metabolite of Pantoprazole; in Cytoplasm

## Regulation
Inhibition (-): Pantoprazole inhibition of Gastric H(+)/K(+) ATPase; Active Metabolite of Pantoprazole [Cytoplasm]; H(+)/K(+) ATPase subunit (ATP4B, ATP4A) [Cell Membrane]

## Linked pathways
Pantoprazole inhibition of Gastric H(+)/K(+) ATPase

## References
PMID 10963283, PMID 1656976, PMID 15057823, PMID 15489334, PMID 2160952, PMID 2176086, PMID 15057824